Candidate Homo sapiens genes, from OCR of the figure and alias matching: PPARA, SREBF2, IL1B, RRM2, SNAR-E, S100A10, MT-TA, CD44, LRP1, ITGA2, ITGB1, TFAP2A, REST, CD63, CDH2
Candidate Mus musculus genes, from OCR of the figure and alias matching: Ppara, Srebf2, Rrm2, S100a10, mt-Ta, Cd44, Lrp1, Itga2, Itgb1, Tfap2a, Rest, Cd63, ba, Cdh2

Caption: a, The number of cellular proteins upregulated or downregulated in neuroblastoma SK-N-BE2 cells expressing individual VZV ORFs, as detected by full proteome MS analysis. ORFs are ranked according to their expression kinetics during viral replication, and viral proteins that are part of the virion are annotated with an asterisk (*) (n = 4 independent experiments) (Supplementary Table 4, ‘Effectome significant’ and ‘is effect’). b, Network of enriched pathways (GO Biological Processes), transcriptome factor target gene sets (OmniPath) and human protein–protein complexes (CORUM, IntAct) among the cellular proteins that are regulated in SK-N-BE2 cells expressing the indicated individual VZV proteins (one-sided Fisher’s exact test, unadjusted P ≤ 10−4). Viral proteins are numbered according to their gene name. Edge thickness indicates the P value. Regulated terms were coloured according to parental cellular functions as defined in the legend. dsDNA, double-stranded DNA
Paper: Multi-proteomic profiling of the varicella-zoster virus–host interface reveals host susceptibilities to severe infection. Virginie Girault, et al. Nat Microbiol. 2025 Jul 30;10(8). PMC12313529, F3
Pathway figure: Effectome of viral proteins identifies individual functions
